Automatic matches of the figure's words to Homo sapiens gene names (unchecked): CD36, CD47, FYN, SRC

Caption: The NO/cGMP pathway is a signaling node for pro- and anti-angiogenic signaling. In addition to VEGF, angiopoietin-1, estrogens, and insulin can activate eNOS to increase NO synthesis in endothelial cells. TSP1 signaling via CD36 and CD47 inhibits downstream elements of this pathway. Oxidized LDL (oxLDL) is another known ligand of CD36 that could inhibit angiogenesis via an overlapping pathway. In addition, oxLDL signaling inhibits protein kinase Cα, which phosphorylates eNOS at Thr495 and activates NADPH oxidase (NOX), and the resulting superoxide depletes NO levels. The angiogenesis inhibitors endostatin and vasoinhibins activate the phosphatase PP2A, which dephosphorylates and thereby inactivates eNOS.
Paper: Molecular Regulation of Tumor Angiogenesis and Perfusion via Redox Signaling. Thomas W. Miller, et al. Chem Rev. ;109(7):3099-3124. PMC2801866, F4
Pathway figure: NO/cGMP pathway is a signaling node for pro- and anti-angiogenic signaling
